Regulator: CDK5RAP3 (CDK5 regulatory subunit associated protein 3)
Species: Homo sapiens
Database: CollecTRI2
Regulator class: candidate transcription cofactor
Content: signed links from curated resources and from text mining of abstracts (ExTRI2); counts in brackets are statements of an increase or a decrease

Activated targets (13):
- PAK4 (p21 (RAC1) activated kinase 4): ExTRI2 (3 up, 0 down); PMID 22860085, 21385901
- CDK5 (cyclin dependent kinase 5): ExTRI2; PMID 12054757
- STAT3 (signal transducer and activator of transcription 3): ExTRI2; PMID 31765941
- CCNB1 (cyclin B1): ExTRI2; PMID 35509151
- CDH5 (cadherin 5): ExTRI2; PMID 19541669
- PIK3R1 (phosphoinositide-3-kinase regulatory subunit 1): ExTRI2; PMID 21394385
- CDK1 (cyclin dependent kinase 1): ExTRI2 (6 up, 2 down); PMID 19223857, 35509151, 21971960
- GFI1 (growth factor independent 1 transcriptional repressor): ExTRI2; PMID 33504792
- FOLH1 (folate hydrolase 1): ExTRI2; PMID 7511053
- TP53 (tumor protein p53): ExTRI2 (3 up, 0 down); PMID 16173922, 21283629
- SOX9 (SRY-box transcription factor 9): ExTRI2; PMID 33504792
- PPM1D (protein phosphatase, Mg2+/Mn2+ dependent 1D): ExTRI2; PMID 28027003
- MTOR (mechanistic target of rapamycin kinase): ExTRI2; PMID 35509151

Repressed targets (13):
- CCND1 (cyclin D1): ExTRI2; PMID 20531390
- NOS3 (nitric oxide synthase 3): ExTRI2; PMID 19541669
- CTNNB1 (catenin beta 1): ExTRI2 (0 up, 3 down); PMID 27793695, 29540196, 35219640
- CHEK2 (checkpoint kinase 2): ExTRI2 (0 up, 2 down); PMID 19223857, 21283629
- AKT1 (AKT serine/threonine kinase 1): ExTRI2; PMID 32047568
- IL10 (interleukin 10): ExTRI2; PMID 35999359
- RELA (RELA proto-oncogene, NF-kB subunit): ExTRI2 (0 up, 2 down); PMID 31829413, 21283629, 28027003
- GSK3B (glycogen synthase kinase 3 beta): ExTRI2; PMID 35219640
- MAPK14 (mitogen-activated protein kinase 14): ExTRI2; PMID 21283629, 28027003
- MMP9 (matrix metallopeptidase 9): ExTRI2; PMID 17785205
- CDKN2A (cyclin dependent kinase inhibitor 2A): ExTRI2 (0 up, 3 down); PMID 22860085
- CHEK1 (checkpoint kinase 1): ExTRI2 (0 up, 2 down); PMID 19223857, 21283629
- CYB5R3 (cytochrome b5 reductase 3): ExTRI2; PMID 36543799

Targets with no sign in the literature, given a positive sign by the database's default rules (2):
- MDM2 (MDM2 proto-oncogene): ExTRI2; PMID 16173922
- ELAVL1 (ELAV like RNA binding protein 1): ExTRI2; PMID 28027003
